MNXR161350: Phospholipid: diacylglycerol acyltransferase (16:1(9Z)/20:5(5Z,8Z,11Z,14Z,17Z)/16:0)

Reaction: 1,2-Diacyl-sn-glycerol(16:1(9Z)/20:5(5Z,8Z,11Z,14Z,17Z)) + Phosphatidylethanolamine(18:0/16:0) = Triacylglycerol (16:1(9Z)/20:5(5Z,8Z,11Z,14Z,17Z)/16:0) + 1-octadecanoyl-sn-glycero-3-phosphoethanolamine
Not balanced or not checked.
Compounds:
- 1,2-Diacyl-sn-glycerol(16:1(9Z)/20:5(5Z,8Z,11Z,14Z,17Z)) (MNXM1091529; biggM:12dgr1619Z205n3)
- Phosphatidylethanolamine(18:0/16:0) (MNXM1093867; biggM:pe180160)
- Triacylglycerol (16:1(9Z)/20:5(5Z,8Z,11Z,14Z,17Z)/16:0) (MNXM1094202; biggM:tag1619Z205n3160)
- 1-octadecanoyl-sn-glycero-3-phosphoethanolamine (MNXM722840; chebi:75036), C23H48NO7P, charge 0, SMILES CCCCCCCCCCCCCCCCCC(=O)OC[C@@H](O)COP(=O)([O-])OCC[NH3+]

The same reaction in each source database:
- BiGG PLDAGAT_HDE_EPA_PALM_PE_12_c (Phospholipid: diacylglycerol acyltransferase (16:1(9Z)/20:5(5Z,8Z,11Z,14Z,17Z)/16:0)): 1-Acyl-sn-glycero-3-phosphoethanolamine (n-C18:0) + Triacylglycerol (16:1(9Z)/20:5(5Z,8Z,11Z,14Z,17Z)/16:0) = 1,2-Diacyl-sn-glycerol(16:1(9Z)/20:5(5Z,8Z,11Z,14Z,17Z)) + Phosphatidylethanolamine(18:0/16:0)
